FIRRM
Organism: Homo sapiens
Identifier: Q9NSG2
Protein name: FIGNL1-interacting regulator of recombination and mitosis

Regulation collected from pathway and interaction resources:
- FOXP3 (Forkhead box protein P3) regulates transcription of FIRRM [HTRIdb; PMID 20554955]
- Phosphorylation at Ser43 by PLK1 [PhosphoSite]
- Phosphorylation at Ser744 by PLK1 [PhosphoSite]

Intercellular roles and location: intracellular